# Cardiolipin synthase (CRD1, YDL142C, UniProt Q07560); also called CLS (part 12 of 13)

Organism: Saccharomyces cerevisiae S288C

## Metabolites
CL(14:1(9Z)/15:1(9Z)/15:1(11Z)/28:1(9Z)); CL(14:1(9Z)/15:1(9Z)/15:1(9Z)/16:0); CL(14:1(9Z)/15:1(9Z)/15:1(9Z)/16:1(11Z)); CL(14:1(9Z)/15:1(9Z)/15:1(9Z)/16:1(9Z)); CL(14:1(9Z)/15:1(9Z)/15:1(9Z)/18:0); CL(14:1(9Z)/15:1(9Z)/15:1(9Z)/18:1(11Z)); CL(14:1(9Z)/15:1(9Z)/15:1(9Z)/18:1(9Z)); CL(14:1(9Z)/15:1(9Z)/15:1(9Z)/20:0); CL(14:1(9Z)/15:1(9Z)/15:1(9Z)/20:1(11Z)); CL(14:1(9Z)/15:1(9Z)/15:1(9Z)/20:1(13Z)); CL(14:1(9Z)/15:1(9Z)/15:1(9Z)/22:0); CL(14:1(9Z)/15:1(9Z)/15:1(9Z)/22:1(11Z)); CL(14:1(9Z)/15:1(9Z)/15:1(9Z)/22:1(9Z)); CL(14:1(9Z)/15:1(9Z)/15:1(9Z)/24:0); CL(14:1(9Z)/15:1(9Z)/15:1(9Z)/24:1(11Z)); CL(14:1(9Z)/15:1(9Z)/15:1(9Z)/24:1(9Z)); CL(14:1(9Z)/15:1(9Z)/15:1(9Z)/26:0); CL(14:1(9Z)/15:1(9Z)/15:1(9Z)/26:1(11Z)); CL(14:1(9Z)/15:1(9Z)/15:1(9Z)/26:1(9Z)); CL(14:1(9Z)/15:1(9Z)/15:1(9Z)/28:0); CL(14:1(9Z)/15:1(9Z)/15:1(9Z)/28:1(11Z)); CL(14:1(9Z)/15:1(9Z)/15:1(9Z)/28:1(9Z)); CL(14:1(9Z)/15:1(9Z)/16:0/23:1(11Z)); CL(14:1(9Z)/15:1(9Z)/16:0/23:1(9Z)); CL(14:1(9Z)/15:1(9Z)/16:0/25:0); CL(14:1(9Z)/15:1(9Z)/16:0/25:1(11Z)); CL(14:1(9Z)/15:1(9Z)/16:0/25:1(9Z)); CL(14:1(9Z)/15:1(9Z)/16:0/27:0); CL(14:1(9Z)/15:1(9Z)/16:0/27:1(11Z)); CL(14:1(9Z)/15:1(9Z)/16:0/27:1(9Z)); CL(14:1(9Z)/15:1(9Z)/16:1(11Z)/23:1(11Z)); CL(14:1(9Z)/15:1(9Z)/16:1(11Z)/23:1(9Z)); CL(14:1(9Z)/15:1(9Z)/16:1(11Z)/25:0); CL(14:1(9Z)/15:1(9Z)/16:1(11Z)/25:1(11Z)); CL(14:1(9Z)/15:1(9Z)/16:1(11Z)/25:1(9Z)); CL(14:1(9Z)/15:1(9Z)/16:1(11Z)/27:0); CL(14:1(9Z)/15:1(9Z)/16:1(11Z)/27:1(11Z)); CL(14:1(9Z)/15:1(9Z)/16:1(11Z)/27:1(9Z)); CL(14:1(9Z)/15:1(9Z)/16:1(9Z)/23:1(11Z)); CL(14:1(9Z)/15:1(9Z)/16:1(9Z)/23:1(9Z)); CL(14:1(9Z)/15:1(9Z)/16:1(9Z)/25:0); CL(14:1(9Z)/15:1(9Z)/16:1(9Z)/25:1(11Z)); CL(14:1(9Z)/15:1(9Z)/16:1(9Z)/25:1(9Z)); CL(14:1(9Z)/15:1(9Z)/16:1(9Z)/27:0); CL(14:1(9Z)/15:1(9Z)/16:1(9Z)/27:1(11Z)); CL(14:1(9Z)/15:1(9Z)/16:1(9Z)/27:1(9Z)); CL(14:1(9Z)/15:1(9Z)/18:0/23:1(11Z)); CL(14:1(9Z)/15:1(9Z)/18:0/23:1(9Z)); CL(14:1(9Z)/15:1(9Z)/18:0/25:0); CL(14:1(9Z)/15:1(9Z)/18:0/25:1(11Z)); CL(14:1(9Z)/15:1(9Z)/18:0/25:1(9Z)); CL(14:1(9Z)/15:1(9Z)/18:1(11Z)/23:1(11Z)); CL(14:1(9Z)/15:1(9Z)/18:1(11Z)/23:1(9Z)); CL(14:1(9Z)/15:1(9Z)/18:1(11Z)/25:0); CL(14:1(9Z)/15:1(9Z)/18:1(11Z)/25:1(11Z)); CL(14:1(9Z)/15:1(9Z)/18:1(11Z)/25:1(9Z)); CL(14:1(9Z)/15:1(9Z)/18:1(9Z)/23:1(11Z)); CL(14:1(9Z)/15:1(9Z)/18:1(9Z)/23:1(9Z)); CL(14:1(9Z)/15:1(9Z)/18:1(9Z)/25:0); CL(14:1(9Z)/15:1(9Z)/18:1(9Z)/25:1(11Z)); CL(14:1(9Z)/15:1(9Z)/18:1(9Z)/25:1(9Z)); CL(14:1(9Z)/15:1(9Z)/20:0/23:1(11Z)); CL(14:1(9Z)/15:1(9Z)/20:0/23:1(9Z)); CL(14:1(9Z)/15:1(9Z)/20:1(11Z)/23:1(11Z)); CL(14:1(9Z)/15:1(9Z)/20:1(11Z)/23:1(9Z)); CL(14:1(9Z)/15:1(9Z)/20:1(13Z)/23:1(11Z)); CL(14:1(9Z)/15:1(9Z)/20:1(13Z)/23:1(9Z)); CL(14:1(9Z)/16:0/14:1(11Z)/16:0); CL(14:1(9Z)/16:0/14:1(9Z)/16:0); CL(14:1(9Z)/16:0/16:0/16:0); CL(14:1(9Z)/16:0/16:0/16:1(11Z)); CL(14:1(9Z)/16:0/16:0/16:1(9Z)); CL(14:1(9Z)/16:0/16:0/18:0); CL(14:1(9Z)/16:0/16:0/18:1(11Z)); CL(14:1(9Z)/16:0/16:0/18:1(9Z)); CL(14:1(9Z)/16:0/16:0/20:0); CL(14:1(9Z)/16:0/16:0/20:1(11Z)); CL(14:1(9Z)/16:0/16:0/20:1(13Z)); CL(14:1(9Z)/16:0/16:0/22:0); CL(14:1(9Z)/16:0/16:0/22:1(11Z)); CL(14:1(9Z)/16:0/16:0/22:1(9Z)); CL(14:1(9Z)/16:0/16:0/24:0); CL(14:1(9Z)/16:0/16:0/24:1(11Z)); CL(14:1(9Z)/16:0/16:0/24:1(9Z)); CL(14:1(9Z)/16:0/16:0/26:0); CL(14:1(9Z)/16:0/16:0/26:1(11Z)); CL(14:1(9Z)/16:0/16:0/26:1(9Z)); CL(14:1(9Z)/16:0/16:1(11Z)/16:1(11Z)); CL(14:1(9Z)/16:0/16:1(11Z)/16:1(9Z)); CL(14:1(9Z)/16:0/16:1(11Z)/18:0); CL(14:1(9Z)/16:0/16:1(11Z)/18:1(11Z)); CL(14:1(9Z)/16:0/16:1(11Z)/18:1(9Z)); CL(14:1(9Z)/16:0/16:1(11Z)/20:0); CL(14:1(9Z)/16:0/16:1(11Z)/20:1(11Z)); CL(14:1(9Z)/16:0/16:1(11Z)/20:1(13Z)); CL(14:1(9Z)/16:0/16:1(11Z)/22:0); CL(14:1(9Z)/16:0/16:1(11Z)/22:1(11Z)); CL(14:1(9Z)/16:0/16:1(11Z)/22:1(9Z)); CL(14:1(9Z)/16:0/16:1(11Z)/24:0); CL(14:1(9Z)/16:0/16:1(11Z)/24:1(11Z)); CL(14:1(9Z)/16:0/16:1(11Z)/24:1(9Z)); CL(14:1(9Z)/16:0/16:1(11Z)/26:0); CL(14:1(9Z)/16:0/16:1(11Z)/26:1(11Z)); CL(14:1(9Z)/16:0/16:1(11Z)/26:1(9Z)); CL(14:1(9Z)/16:0/16:1(9Z)/16:1(11Z)); CL(14:1(9Z)/16:0/16:1(9Z)/16:1(9Z)); CL(14:1(9Z)/16:0/16:1(9Z)/18:0); CL(14:1(9Z)/16:0/16:1(9Z)/18:1(11Z)); CL(14:1(9Z)/16:0/16:1(9Z)/18:1(9Z)); CL(14:1(9Z)/16:0/16:1(9Z)/20:0); CL(14:1(9Z)/16:0/16:1(9Z)/20:1(11Z)); CL(14:1(9Z)/16:0/16:1(9Z)/20:1(13Z)); CL(14:1(9Z)/16:0/16:1(9Z)/22:0); CL(14:1(9Z)/16:0/16:1(9Z)/22:1(11Z)); CL(14:1(9Z)/16:0/16:1(9Z)/22:1(9Z)); CL(14:1(9Z)/16:0/16:1(9Z)/24:0); CL(14:1(9Z)/16:0/16:1(9Z)/24:1(11Z)); CL(14:1(9Z)/16:0/16:1(9Z)/24:1(9Z)); CL(14:1(9Z)/16:0/16:1(9Z)/26:0); CL(14:1(9Z)/16:0/16:1(9Z)/26:1(11Z)); CL(14:1(9Z)/16:0/16:1(9Z)/26:1(9Z)); CL(14:1(9Z)/16:0/18:0/18:0); CL(14:1(9Z)/16:0/18:0/18:1(11Z)); CL(14:1(9Z)/16:0/18:0/18:1(9Z)); CL(14:1(9Z)/16:0/18:0/20:0); CL(14:1(9Z)/16:0/18:0/20:1(11Z)); CL(14:1(9Z)/16:0/18:0/20:1(13Z)); CL(14:1(9Z)/16:0/18:0/22:0); CL(14:1(9Z)/16:0/18:0/22:1(11Z)); CL(14:1(9Z)/16:0/18:0/22:1(9Z)); CL(14:1(9Z)/16:0/18:0/24:0); CL(14:1(9Z)/16:0/18:0/24:1(11Z)); CL(14:1(9Z)/16:0/18:0/24:1(9Z)); CL(14:1(9Z)/16:0/18:1(11Z)/18:1(11Z)); CL(14:1(9Z)/16:0/18:1(11Z)/18:1(9Z)); CL(14:1(9Z)/16:0/18:1(11Z)/20:0); CL(14:1(9Z)/16:0/18:1(11Z)/20:1(11Z)); CL(14:1(9Z)/16:0/18:1(11Z)/20:1(13Z)); CL(14:1(9Z)/16:0/18:1(11Z)/22:0); CL(14:1(9Z)/16:0/18:1(11Z)/22:1(11Z)); CL(14:1(9Z)/16:0/18:1(11Z)/22:1(9Z)); CL(14:1(9Z)/16:0/18:1(11Z)/24:0); CL(14:1(9Z)/16:0/18:1(11Z)/24:1(11Z)); CL(14:1(9Z)/16:0/18:1(11Z)/24:1(9Z)); CL(14:1(9Z)/16:0/18:1(9Z)/18:1(11Z)); CL(14:1(9Z)/16:0/18:1(9Z)/18:1(9Z)); CL(14:1(9Z)/16:0/18:1(9Z)/20:0); CL(14:1(9Z)/16:0/18:1(9Z)/20:1(11Z)); CL(14:1(9Z)/16:0/18:1(9Z)/20:1(13Z)); CL(14:1(9Z)/16:0/18:1(9Z)/22:0); CL(14:1(9Z)/16:0/18:1(9Z)/22:1(11Z)); CL(14:1(9Z)/16:0/18:1(9Z)/22:1(9Z)); CL(14:1(9Z)/16:0/18:1(9Z)/24:0); CL(14:1(9Z)/16:0/18:1(9Z)/24:1(11Z)); CL(14:1(9Z)/16:0/18:1(9Z)/24:1(9Z)); CL(14:1(9Z)/16:0/20:0/20:0); CL(14:1(9Z)/16:0/20:0/20:1(11Z)); CL(14:1(9Z)/16:0/20:0/20:1(13Z)); CL(14:1(9Z)/16:0/20:0/22:0); CL(14:1(9Z)/16:0/20:0/22:1(11Z)); CL(14:1(9Z)/16:0/20:0/22:1(9Z)); CL(14:1(9Z)/16:0/20:1(11Z)/20:1(11Z)); CL(14:1(9Z)/16:0/20:1(11Z)/20:1(13Z)); CL(14:1(9Z)/16:0/20:1(11Z)/22:0); CL(14:1(9Z)/16:0/20:1(11Z)/22:1(11Z)); CL(14:1(9Z)/16:0/20:1(11Z)/22:1(9Z)); CL(14:1(9Z)/16:0/20:1(13Z)/20:1(11Z)); CL(14:1(9Z)/16:0/20:1(13Z)/20:1(13Z)); CL(14:1(9Z)/16:0/20:1(13Z)/22:0); CL(14:1(9Z)/16:0/20:1(13Z)/22:1(11Z)); CL(14:1(9Z)/16:0/20:1(13Z)/22:1(9Z)); CL(14:1(9Z)/16:1(11Z)/14:1(11Z)/16:1(11Z)); CL(14:1(9Z)/16:1(11Z)/14:1(11Z)/16:1(9Z)); CL(14:1(9Z)/16:1(11Z)/14:1(9Z)/16:1(11Z)); CL(14:1(9Z)/16:1(11Z)/14:1(9Z)/16:1(9Z)); CL(14:1(9Z)/16:1(11Z)/16:1(11Z)/16:1(11Z)); CL(14:1(9Z)/16:1(11Z)/16:1(11Z)/16:1(9Z)); CL(14:1(9Z)/16:1(11Z)/16:1(11Z)/18:0); CL(14:1(9Z)/16:1(11Z)/16:1(11Z)/18:1(11Z)); CL(14:1(9Z)/16:1(11Z)/16:1(11Z)/18:1(9Z)); CL(14:1(9Z)/16:1(11Z)/16:1(11Z)/20:0); CL(14:1(9Z)/16:1(11Z)/16:1(11Z)/20:1(11Z)); CL(14:1(9Z)/16:1(11Z)/16:1(11Z)/20:1(13Z)); CL(14:1(9Z)/16:1(11Z)/16:1(11Z)/22:0); CL(14:1(9Z)/16:1(11Z)/16:1(11Z)/22:1(11Z)); CL(14:1(9Z)/16:1(11Z)/16:1(11Z)/22:1(9Z)); CL(14:1(9Z)/16:1(11Z)/16:1(11Z)/24:0); CL(14:1(9Z)/16:1(11Z)/16:1(11Z)/24:1(11Z)); CL(14:1(9Z)/16:1(11Z)/16:1(11Z)/24:1(9Z)); CL(14:1(9Z)/16:1(11Z)/16:1(11Z)/26:0); CL(14:1(9Z)/16:1(11Z)/16:1(11Z)/26:1(11Z)); CL(14:1(9Z)/16:1(11Z)/16:1(11Z)/26:1(9Z)); CL(14:1(9Z)/16:1(11Z)/16:1(9Z)/16:1(11Z)); CL(14:1(9Z)/16:1(11Z)/16:1(9Z)/16:1(9Z)); CL(14:1(9Z)/16:1(11Z)/16:1(9Z)/18:0); CL(14:1(9Z)/16:1(11Z)/16:1(9Z)/18:1(11Z)); CL(14:1(9Z)/16:1(11Z)/16:1(9Z)/18:1(9Z)); CL(14:1(9Z)/16:1(11Z)/16:1(9Z)/20:0); CL(14:1(9Z)/16:1(11Z)/16:1(9Z)/20:1(11Z)); CL(14:1(9Z)/16:1(11Z)/16:1(9Z)/20:1(13Z)); CL(14:1(9Z)/16:1(11Z)/16:1(9Z)/22:0); CL(14:1(9Z)/16:1(11Z)/16:1(9Z)/22:1(11Z)); CL(14:1(9Z)/16:1(11Z)/16:1(9Z)/22:1(9Z)); CL(14:1(9Z)/16:1(11Z)/16:1(9Z)/24:0); CL(14:1(9Z)/16:1(11Z)/16:1(9Z)/24:1(11Z)); CL(14:1(9Z)/16:1(11Z)/16:1(9Z)/24:1(9Z)); CL(14:1(9Z)/16:1(11Z)/16:1(9Z)/26:0); CL(14:1(9Z)/16:1(11Z)/16:1(9Z)/26:1(11Z)); CL(14:1(9Z)/16:1(11Z)/16:1(9Z)/26:1(9Z)); CL(14:1(9Z)/16:1(11Z)/18:0/18:0); CL(14:1(9Z)/16:1(11Z)/18:0/18:1(11Z)); CL(14:1(9Z)/16:1(11Z)/18:0/18:1(9Z)); CL(14:1(9Z)/16:1(11Z)/18:0/20:0); CL(14:1(9Z)/16:1(11Z)/18:0/20:1(11Z)); CL(14:1(9Z)/16:1(11Z)/18:0/20:1(13Z)); CL(14:1(9Z)/16:1(11Z)/18:0/22:0); CL(14:1(9Z)/16:1(11Z)/18:0/22:1(11Z)); CL(14:1(9Z)/16:1(11Z)/18:0/22:1(9Z)); CL(14:1(9Z)/16:1(11Z)/18:0/24:0); CL(14:1(9Z)/16:1(11Z)/18:0/24:1(11Z)); CL(14:1(9Z)/16:1(11Z)/18:0/24:1(9Z)); CL(14:1(9Z)/16:1(11Z)/18:1(11Z)/18:1(11Z)); CL(14:1(9Z)/16:1(11Z)/18:1(11Z)/18:1(9Z)); CL(14:1(9Z)/16:1(11Z)/18:1(11Z)/20:0); CL(14:1(9Z)/16:1(11Z)/18:1(11Z)/20:1(11Z)); CL(14:1(9Z)/16:1(11Z)/18:1(11Z)/20:1(13Z)); CL(14:1(9Z)/16:1(11Z)/18:1(11Z)/22:0); CL(14:1(9Z)/16:1(11Z)/18:1(11Z)/22:1(11Z)); CL(14:1(9Z)/16:1(11Z)/18:1(11Z)/22:1(9Z)); CL(14:1(9Z)/16:1(11Z)/18:1(11Z)/24:0); CL(14:1(9Z)/16:1(11Z)/18:1(11Z)/24:1(11Z)); CL(14:1(9Z)/16:1(11Z)/18:1(11Z)/24:1(9Z)); CL(14:1(9Z)/16:1(11Z)/18:1(9Z)/18:1(11Z)); CL(14:1(9Z)/16:1(11Z)/18:1(9Z)/18:1(9Z)); CL(14:1(9Z)/16:1(11Z)/18:1(9Z)/20:0); CL(14:1(9Z)/16:1(11Z)/18:1(9Z)/20:1(11Z)); CL(14:1(9Z)/16:1(11Z)/18:1(9Z)/20:1(13Z)); CL(14:1(9Z)/16:1(11Z)/18:1(9Z)/22:0); CL(14:1(9Z)/16:1(11Z)/18:1(9Z)/22:1(11Z)); CL(14:1(9Z)/16:1(11Z)/18:1(9Z)/22:1(9Z)); CL(14:1(9Z)/16:1(11Z)/18:1(9Z)/24:0); CL(14:1(9Z)/16:1(11Z)/18:1(9Z)/24:1(11Z)); CL(14:1(9Z)/16:1(11Z)/18:1(9Z)/24:1(9Z)); CL(14:1(9Z)/16:1(11Z)/20:0/20:0); CL(14:1(9Z)/16:1(11Z)/20:0/20:1(11Z)); CL(14:1(9Z)/16:1(11Z)/20:0/20:1(13Z)); CL(14:1(9Z)/16:1(11Z)/20:0/22:0); CL(14:1(9Z)/16:1(11Z)/20:0/22:1(11Z)); CL(14:1(9Z)/16:1(11Z)/20:0/22:1(9Z)); CL(14:1(9Z)/16:1(11Z)/20:1(11Z)/20:1(11Z)); CL(14:1(9Z)/16:1(11Z)/20:1(11Z)/20:1(13Z)); CL(14:1(9Z)/16:1(11Z)/20:1(11Z)/22:0); CL(14:1(9Z)/16:1(11Z)/20:1(11Z)/22:1(11Z)); CL(14:1(9Z)/16:1(11Z)/20:1(11Z)/22:1(9Z)); CL(14:1(9Z)/16:1(11Z)/20:1(13Z)/20:1(11Z)); CL(14:1(9Z)/16:1(11Z)/20:1(13Z)/20:1(13Z)); CL(14:1(9Z)/16:1(11Z)/20:1(13Z)/22:0); CL(14:1(9Z)/16:1(11Z)/20:1(13Z)/22:1(11Z)); CL(14:1(9Z)/16:1(11Z)/20:1(13Z)/22:1(9Z)); CL(14:1(9Z)/16:1(9Z)/14:1(11Z)/16:1(11Z)); CL(14:1(9Z)/16:1(9Z)/14:1(11Z)/16:1(9Z)); CL(14:1(9Z)/16:1(9Z)/14:1(9Z)/16:1(11Z)); CL(14:1(9Z)/16:1(9Z)/14:1(9Z)/16:1(9Z)); CL(14:1(9Z)/16:1(9Z)/16:1(11Z)/16:1(11Z)); CL(14:1(9Z)/16:1(9Z)/16:1(11Z)/16:1(9Z)); CL(14:1(9Z)/16:1(9Z)/16:1(11Z)/18:0); CL(14:1(9Z)/16:1(9Z)/16:1(11Z)/18:1(11Z)); CL(14:1(9Z)/16:1(9Z)/16:1(11Z)/18:1(9Z)); CL(14:1(9Z)/16:1(9Z)/16:1(11Z)/20:0); CL(14:1(9Z)/16:1(9Z)/16:1(11Z)/20:1(11Z)); CL(14:1(9Z)/16:1(9Z)/16:1(11Z)/20:1(13Z)); CL(14:1(9Z)/16:1(9Z)/16:1(11Z)/22:0); CL(14:1(9Z)/16:1(9Z)/16:1(11Z)/22:1(11Z)); CL(14:1(9Z)/16:1(9Z)/16:1(11Z)/22:1(9Z)); CL(14:1(9Z)/16:1(9Z)/16:1(11Z)/24:0); CL(14:1(9Z)/16:1(9Z)/16:1(11Z)/24:1(11Z)); CL(14:1(9Z)/16:1(9Z)/16:1(11Z)/24:1(9Z)); CL(14:1(9Z)/16:1(9Z)/16:1(11Z)/26:0); CL(14:1(9Z)/16:1(9Z)/16:1(11Z)/26:1(11Z)); CL(14:1(9Z)/16:1(9Z)/16:1(11Z)/26:1(9Z)); CL(14:1(9Z)/16:1(9Z)/16:1(9Z)/16:1(11Z)); CL(14:1(9Z)/16:1(9Z)/16:1(9Z)/16:1(9Z)); CL(14:1(9Z)/16:1(9Z)/16:1(9Z)/18:0); CL(14:1(9Z)/16:1(9Z)/16:1(9Z)/18:1(11Z)); CL(14:1(9Z)/16:1(9Z)/16:1(9Z)/18:1(9Z)); CL(14:1(9Z)/16:1(9Z)/16:1(9Z)/20:0); CL(14:1(9Z)/16:1(9Z)/16:1(9Z)/20:1(11Z)); CL(14:1(9Z)/16:1(9Z)/16:1(9Z)/20:1(13Z)); CL(14:1(9Z)/16:1(9Z)/16:1(9Z)/22:0); CL(14:1(9Z)/16:1(9Z)/16:1(9Z)/22:1(11Z)); CL(14:1(9Z)/16:1(9Z)/16:1(9Z)/22:1(9Z)); CL(14:1(9Z)/16:1(9Z)/16:1(9Z)/24:0); CL(14:1(9Z)/16:1(9Z)/16:1(9Z)/24:1(11Z)); CL(14:1(9Z)/16:1(9Z)/16:1(9Z)/24:1(9Z)); CL(14:1(9Z)/16:1(9Z)/16:1(9Z)/26:0); CL(14:1(9Z)/16:1(9Z)/16:1(9Z)/26:1(11Z)); CL(14:1(9Z)/16:1(9Z)/16:1(9Z)/26:1(9Z)); CL(14:1(9Z)/16:1(9Z)/18:0/18:0); CL(14:1(9Z)/16:1(9Z)/18:0/18:1(11Z)); CL(14:1(9Z)/16:1(9Z)/18:0/18:1(9Z)); CL(14:1(9Z)/16:1(9Z)/18:0/20:0); CL(14:1(9Z)/16:1(9Z)/18:0/20:1(11Z)); CL(14:1(9Z)/16:1(9Z)/18:0/20:1(13Z)); CL(14:1(9Z)/16:1(9Z)/18:0/22:0); CL(14:1(9Z)/16:1(9Z)/18:0/22:1(11Z)); CL(14:1(9Z)/16:1(9Z)/18:0/22:1(9Z)); CL(14:1(9Z)/16:1(9Z)/18:0/24:0); CL(14:1(9Z)/16:1(9Z)/18:0/24:1(11Z)); CL(14:1(9Z)/16:1(9Z)/18:0/24:1(9Z)); CL(14:1(9Z)/16:1(9Z)/18:1(11Z)/18:1(11Z)); CL(14:1(9Z)/16:1(9Z)/18:1(11Z)/18:1(9Z)); CL(14:1(9Z)/16:1(9Z)/18:1(11Z)/20:0); CL(14:1(9Z)/16:1(9Z)/18:1(11Z)/20:1(11Z)); CL(14:1(9Z)/16:1(9Z)/18:1(11Z)/20:1(13Z)); CL(14:1(9Z)/16:1(9Z)/18:1(11Z)/22:0); CL(14:1(9Z)/16:1(9Z)/18:1(11Z)/22:1(11Z)); CL(14:1(9Z)/16:1(9Z)/18:1(11Z)/22:1(9Z)); CL(14:1(9Z)/16:1(9Z)/18:1(11Z)/24:0); CL(14:1(9Z)/16:1(9Z)/18:1(11Z)/24:1(11Z)); CL(14:1(9Z)/16:1(9Z)/18:1(11Z)/24:1(9Z)); CL(14:1(9Z)/16:1(9Z)/18:1(9Z)/18:1(11Z)); CL(14:1(9Z)/16:1(9Z)/18:1(9Z)/18:1(9Z)); CL(14:1(9Z)/16:1(9Z)/18:1(9Z)/20:0); CL(14:1(9Z)/16:1(9Z)/18:1(9Z)/20:1(11Z)); CL(14:1(9Z)/16:1(9Z)/18:1(9Z)/20:1(13Z)); CL(14:1(9Z)/16:1(9Z)/18:1(9Z)/22:0); CL(14:1(9Z)/16:1(9Z)/18:1(9Z)/22:1(11Z)); CL(14:1(9Z)/16:1(9Z)/18:1(9Z)/22:1(9Z)); CL(14:1(9Z)/16:1(9Z)/18:1(9Z)/24:0); CL(14:1(9Z)/16:1(9Z)/18:1(9Z)/24:1(11Z)); CL(14:1(9Z)/16:1(9Z)/18:1(9Z)/24:1(9Z)); CL(14:1(9Z)/16:1(9Z)/20:0/20:0); CL(14:1(9Z)/16:1(9Z)/20:0/20:1(11Z)); CL(14:1(9Z)/16:1(9Z)/20:0/20:1(13Z)); CL(14:1(9Z)/16:1(9Z)/20:0/22:0); CL(14:1(9Z)/16:1(9Z)/20:0/22:1(11Z)); CL(14:1(9Z)/16:1(9Z)/20:0/22:1(9Z)); CL(14:1(9Z)/16:1(9Z)/20:1(11Z)/20:1(11Z)); CL(14:1(9Z)/16:1(9Z)/20:1(11Z)/20:1(13Z)); CL(14:1(9Z)/16:1(9Z)/20:1(11Z)/22:0); CL(14:1(9Z)/16:1(9Z)/20:1(11Z)/22:1(11Z)); CL(14:1(9Z)/16:1(9Z)/20:1(11Z)/22:1(9Z)); CL(14:1(9Z)/16:1(9Z)/20:1(13Z)/20:1(11Z)); CL(14:1(9Z)/16:1(9Z)/20:1(13Z)/20:1(13Z)); CL(14:1(9Z)/16:1(9Z)/20:1(13Z)/22:0); CL(14:1(9Z)/16:1(9Z)/20:1(13Z)/22:1(11Z)); CL(14:1(9Z)/16:1(9Z)/20:1(13Z)/22:1(9Z)); CL(14:1(9Z)/18:0/14:1(11Z)/18:0); CL(14:1(9Z)/18:0/14:1(9Z)/18:0); CL(14:1(9Z)/18:0/18:0/18:0); CL(14:1(9Z)/18:0/18:0/18:1(11Z)); CL(14:1(9Z)/18:0/18:0/18:1(9Z)); CL(14:1(9Z)/18:0/18:0/20:0); CL(14:1(9Z)/18:0/18:0/20:1(11Z)); CL(14:1(9Z)/18:0/18:0/20:1(13Z)); CL(14:1(9Z)/18:0/18:0/22:0); CL(14:1(9Z)/18:0/18:0/22:1(11Z)); CL(14:1(9Z)/18:0/18:0/22:1(9Z)); CL(14:1(9Z)/18:0/18:1(11Z)/18:1(11Z)); CL(14:1(9Z)/18:0/18:1(11Z)/18:1(9Z)); CL(14:1(9Z)/18:0/18:1(11Z)/20:0); CL(14:1(9Z)/18:0/18:1(11Z)/20:1(11Z)); CL(14:1(9Z)/18:0/18:1(11Z)/20:1(13Z)); CL(14:1(9Z)/18:0/18:1(11Z)/22:0); CL(14:1(9Z)/18:0/18:1(11Z)/22:1(11Z)); CL(14:1(9Z)/18:0/18:1(11Z)/22:1(9Z)); CL(14:1(9Z)/18:0/18:1(9Z)/18:1(11Z)); CL(14:1(9Z)/18:0/18:1(9Z)/18:1(9Z)); CL(14:1(9Z)/18:0/18:1(9Z)/20:0); CL(14:1(9Z)/18:0/18:1(9Z)/20:1(11Z)); CL(14:1(9Z)/18:0/18:1(9Z)/20:1(13Z)); CL(14:1(9Z)/18:0/18:1(9Z)/22:0); CL(14:1(9Z)/18:0/18:1(9Z)/22:1(11Z)); CL(14:1(9Z)/18:0/18:1(9Z)/22:1(9Z)); CL(14:1(9Z)/18:0/20:0/20:0); CL(14:1(9Z)/18:0/20:0/20:1(11Z)); CL(14:1(9Z)/18:0/20:0/20:1(13Z)); CL(14:1(9Z)/18:0/20:1(11Z)/20:1(11Z)); CL(14:1(9Z)/18:0/20:1(11Z)/20:1(13Z)); CL(14:1(9Z)/18:0/20:1(13Z)/20:1(11Z)); CL(14:1(9Z)/18:0/20:1(13Z)/20:1(13Z)); CL(14:1(9Z)/18:1(11Z)/14:1(11Z)/18:1(11Z)); CL(14:1(9Z)/18:1(11Z)/14:1(11Z)/18:1(9Z)); CL(14:1(9Z)/18:1(11Z)/14:1(9Z)/18:1(11Z)); CL(14:1(9Z)/18:1(11Z)/14:1(9Z)/18:1(9Z)); CL(14:1(9Z)/18:1(11Z)/18:1(11Z)/18:1(11Z)); CL(14:1(9Z)/18:1(11Z)/18:1(11Z)/18:1(9Z)); CL(14:1(9Z)/18:1(11Z)/18:1(11Z)/20:0); CL(14:1(9Z)/18:1(11Z)/18:1(11Z)/20:1(11Z)); CL(14:1(9Z)/18:1(11Z)/18:1(11Z)/20:1(13Z)); CL(14:1(9Z)/18:1(11Z)/18:1(11Z)/22:0); CL(14:1(9Z)/18:1(11Z)/18:1(11Z)/22:1(11Z)); CL(14:1(9Z)/18:1(11Z)/18:1(11Z)/22:1(9Z)); CL(14:1(9Z)/18:1(11Z)/18:1(9Z)/18:1(11Z)); CL(14:1(9Z)/18:1(11Z)/18:1(9Z)/18:1(9Z)); CL(14:1(9Z)/18:1(11Z)/18:1(9Z)/20:0); CL(14:1(9Z)/18:1(11Z)/18:1(9Z)/20:1(11Z)); CL(14:1(9Z)/18:1(11Z)/18:1(9Z)/20:1(13Z)); CL(14:1(9Z)/18:1(11Z)/18:1(9Z)/22:0); CL(14:1(9Z)/18:1(11Z)/18:1(9Z)/22:1(11Z)); CL(14:1(9Z)/18:1(11Z)/18:1(9Z)/22:1(9Z)); CL(14:1(9Z)/18:1(11Z)/20:0/20:0); CL(14:1(9Z)/18:1(11Z)/20:0/20:1(11Z)); CL(14:1(9Z)/18:1(11Z)/20:0/20:1(13Z)); CL(14:1(9Z)/18:1(11Z)/20:1(11Z)/20:1(11Z)); CL(14:1(9Z)/18:1(11Z)/20:1(11Z)/20:1(13Z)); CL(14:1(9Z)/18:1(11Z)/20:1(13Z)/20:1(11Z)); CL(14:1(9Z)/18:1(11Z)/20:1(13Z)/20:1(13Z)); CL(14:1(9Z)/18:1(9Z)/14:1(11Z)/18:1(11Z)); CL(14:1(9Z)/18:1(9Z)/14:1(11Z)/18:1(9Z)); CL(14:1(9Z)/18:1(9Z)/14:1(9Z)/18:1(11Z)); CL(14:1(9Z)/18:1(9Z)/14:1(9Z)/18:1(9Z)); CL(14:1(9Z)/18:1(9Z)/18:1(11Z)/18:1(11Z)); CL(14:1(9Z)/18:1(9Z)/18:1(11Z)/18:1(9Z)); CL(14:1(9Z)/18:1(9Z)/18:1(11Z)/20:0); CL(14:1(9Z)/18:1(9Z)/18:1(11Z)/20:1(11Z)); CL(14:1(9Z)/18:1(9Z)/18:1(11Z)/20:1(13Z)); CL(14:1(9Z)/18:1(9Z)/18:1(11Z)/22:0); CL(14:1(9Z)/18:1(9Z)/18:1(11Z)/22:1(11Z)); CL(14:1(9Z)/18:1(9Z)/18:1(11Z)/22:1(9Z)); CL(14:1(9Z)/18:1(9Z)/18:1(9Z)/18:1(11Z)); CL(14:1(9Z)/18:1(9Z)/18:1(9Z)/18:1(9Z)); CL(14:1(9Z)/18:1(9Z)/18:1(9Z)/20:0); CL(14:1(9Z)/18:1(9Z)/18:1(9Z)/20:1(11Z)); CL(14:1(9Z)/18:1(9Z)/18:1(9Z)/20:1(13Z)); CL(14:1(9Z)/18:1(9Z)/18:1(9Z)/22:0); CL(14:1(9Z)/18:1(9Z)/18:1(9Z)/22:1(11Z)); CL(14:1(9Z)/18:1(9Z)/18:1(9Z)/22:1(9Z)); CL(14:1(9Z)/18:1(9Z)/20:0/20:0); CL(14:1(9Z)/18:1(9Z)/20:0/20:1(11Z)); CL(14:1(9Z)/18:1(9Z)/20:0/20:1(13Z)); CL(14:1(9Z)/18:1(9Z)/20:1(11Z)/20:1(11Z)); CL(14:1(9Z)/18:1(9Z)/20:1(11Z)/20:1(13Z)); CL(14:1(9Z)/18:1(9Z)/20:1(13Z)/20:1(11Z)); CL(14:1(9Z)/18:1(9Z)/20:1(13Z)/20:1(13Z)); CL(14:1(9Z)/20:0/14:1(11Z)/20:0); CL(14:1(9Z)/20:0/14:1(9Z)/20:0); CL(14:1(9Z)/20:1(11Z)/14:1(11Z)/20:1(11Z)); CL(14:1(9Z)/20:1(11Z)/14:1(11Z)/20:1(13Z)); CL(14:1(9Z)/20:1(11Z)/14:1(9Z)/20:1(11Z)); CL(14:1(9Z)/20:1(11Z)/14:1(9Z)/20:1(13Z)); CL(14:1(9Z)/20:1(13Z)/14:1(11Z)/20:1(11Z)); CL(14:1(9Z)/20:1(13Z)/14:1(11Z)/20:1(13Z)); CL(14:1(9Z)/20:1(13Z)/14:1(9Z)/20:1(11Z)); CL(14:1(9Z)/20:1(13Z)/14:1(9Z)/20:1(13Z)); CL(14:1(9Z)/22:0/14:1(11Z)/22:0); CL(14:1(9Z)/22:0/14:1(9Z)/22:0); CL(14:1(9Z)/22:1(11Z)/14:1(11Z)/22:1(11Z)); CL(14:1(9Z)/22:1(11Z)/14:1(11Z)/22:1(9Z)); CL(14:1(9Z)/22:1(11Z)/14:1(9Z)/22:1(11Z)); CL(14:1(9Z)/22:1(11Z)/14:1(9Z)/22:1(9Z)); CL(14:1(9Z)/22:1(9Z)/14:1(11Z)/22:1(11Z)); CL(14:1(9Z)/22:1(9Z)/14:1(11Z)/22:1(9Z)); CL(14:1(9Z)/22:1(9Z)/14:1(9Z)/22:1(11Z)); CL(14:1(9Z)/22:1(9Z)/14:1(9Z)/22:1(9Z)); CL(15:0/15:0/15:0/15:0); CL(15:0/15:0/15:0/15:1(11Z)); CL(15:0/15:0/15:0/15:1(9Z)); CL(15:0/15:0/15:0/23:1(11Z)); CL(15:0/15:0/15:0/23:1(9Z)); CL(15:0/15:0/15:0/25:0); CL(15:0/15:0/15:0/25:1(11Z)); CL(15:0/15:0/15:0/25:1(9Z)); CL(15:0/15:0/15:0/27:0); CL(15:0/15:0/15:0/27:1(11Z)); CL(15:0/15:0/15:0/27:1(9Z)); CL(15:0/15:0/15:1(11Z)/23:1(11Z)); CL(15:0/15:0/15:1(11Z)/23:1(9Z)); CL(15:0/15:0/15:1(11Z)/25:0); CL(15:0/15:0/15:1(11Z)/25:1(11Z)); CL(15:0/15:0/15:1(11Z)/25:1(9Z)); CL(15:0/15:0/15:1(11Z)/27:0); CL(15:0/15:0/15:1(11Z)/27:1(11Z)); CL(15:0/15:0/15:1(11Z)/27:1(9Z)); CL(15:0/15:0/15:1(9Z)/23:1(11Z)); CL(15:0/15:0/15:1(9Z)/23:1(9Z)); CL(15:0/15:0/15:1(9Z)/25:0); CL(15:0/15:0/15:1(9Z)/25:1(11Z)); CL(15:0/15:0/15:1(9Z)/25:1(9Z)); CL(15:0/15:0/15:1(9Z)/27:0); CL(15:0/15:0/15:1(9Z)/27:1(11Z)); CL(15:0/15:0/15:1(9Z)/27:1(9Z)); CL(15:0/15:0/16:0/16:1(11Z)); CL(15:0/15:0/16:0/16:1(9Z)); CL(15:0/15:0/16:0/18:0); CL(15:0/15:0/16:0/18:1(11Z)); CL(15:0/15:0/16:0/18:1(9Z)); CL(15:0/15:0/16:0/20:0); CL(15:0/15:0/16:0/20:1(11Z)); CL(15:0/15:0/16:0/20:1(13Z)); CL(15:0/15:0/16:0/22:0); CL(15:0/15:0/16:0/22:1(11Z)); CL(15:0/15:0/16:0/22:1(9Z)); CL(15:0/15:0/16:0/24:0); CL(15:0/15:0/16:0/24:1(11Z)); CL(15:0/15:0/16:0/24:1(9Z)); CL(15:0/15:0/16:0/26:0); CL(15:0/15:0/16:0/26:1(11Z)); CL(15:0/15:0/16:0/26:1(9Z)); CL(15:0/15:0/16:1(11Z)/18:0); CL(15:0/15:0/16:1(11Z)/18:1(11Z)); CL(15:0/15:0/16:1(11Z)/18:1(9Z)); CL(15:0/15:0/16:1(11Z)/20:0); CL(15:0/15:0/16:1(11Z)/20:1(11Z)); CL(15:0/15:0/16:1(11Z)/20:1(13Z)); CL(15:0/15:0/16:1(11Z)/22:0); CL(15:0/15:0/16:1(11Z)/22:1(11Z)); CL(15:0/15:0/16:1(11Z)/22:1(9Z)); CL(15:0/15:0/16:1(11Z)/24:0); CL(15:0/15:0/16:1(11Z)/24:1(11Z)); CL(15:0/15:0/16:1(11Z)/24:1(9Z)); CL(15:0/15:0/16:1(11Z)/26:0); CL(15:0/15:0/16:1(11Z)/26:1(11Z)); CL(15:0/15:0/16:1(11Z)/26:1(9Z)); CL(15:0/15:0/16:1(9Z)/18:0); CL(15:0/15:0/16:1(9Z)/18:1(11Z)); CL(15:0/15:0/16:1(9Z)/18:1(9Z)); CL(15:0/15:0/16:1(9Z)/20:0); CL(15:0/15:0/16:1(9Z)/20:1(11Z)); CL(15:0/15:0/16:1(9Z)/20:1(13Z)); CL(15:0/15:0/16:1(9Z)/22:0); CL(15:0/15:0/16:1(9Z)/22:1(11Z)); CL(15:0/15:0/16:1(9Z)/22:1(9Z)); CL(15:0/15:0/16:1(9Z)/24:0); CL(15:0/15:0/16:1(9Z)/24:1(11Z)); CL(15:0/15:0/16:1(9Z)/24:1(9Z)); CL(15:0/15:0/16:1(9Z)/26:0); CL(15:0/15:0/16:1(9Z)/26:1(11Z)); CL(15:0/15:0/16:1(9Z)/26:1(9Z)); CL(15:0/15:0/18:0/18:1(11Z)); CL(15:0/15:0/18:0/18:1(9Z)); CL(15:0/15:0/18:0/20:0); CL(15:0/15:0/18:0/20:1(11Z)); CL(15:0/15:0/18:0/20:1(13Z)); CL(15:0/15:0/18:0/22:0); CL(15:0/15:0/18:0/22:1(11Z)); CL(15:0/15:0/18:0/22:1(9Z)); CL(15:0/15:0/18:0/24:0); CL(15:0/15:0/18:0/24:1(11Z)); CL(15:0/15:0/18:0/24:1(9Z)); CL(15:0/15:0/18:1(11Z)/20:0); CL(15:0/15:0/18:1(11Z)/20:1(11Z)); CL(15:0/15:0/18:1(11Z)/20:1(13Z)); CL(15:0/15:0/18:1(11Z)/22:0); CL(15:0/15:0/18:1(11Z)/22:1(11Z)); CL(15:0/15:0/18:1(11Z)/22:1(9Z)); CL(15:0/15:0/18:1(11Z)/24:0); CL(15:0/15:0/18:1(11Z)/24:1(11Z)); CL(15:0/15:0/18:1(11Z)/24:1(9Z)); CL(15:0/15:0/18:1(9Z)/20:0); CL(15:0/15:0/18:1(9Z)/20:1(11Z)); CL(15:0/15:0/18:1(9Z)/20:1(13Z)); CL(15:0/15:0/18:1(9Z)/22:0); CL(15:0/15:0/18:1(9Z)/22:1(11Z)); CL(15:0/15:0/18:1(9Z)/22:1(9Z)); CL(15:0/15:0/18:1(9Z)/24:0); CL(15:0/15:0/18:1(9Z)/24:1(11Z)); CL(15:0/15:0/18:1(9Z)/24:1(9Z)); CL(15:0/15:0/20:0/20:1(11Z)); CL(15:0/15:0/20:0/20:1(13Z)); CL(15:0/15:0/20:0/22:0); CL(15:0/15:0/20:0/22:1(11Z)); CL(15:0/15:0/20:0/22:1(9Z)); CL(15:0/15:0/20:1(11Z)/22:0); CL(15:0/15:0/20:1(11Z)/22:1(11Z)); CL(15:0/15:0/20:1(11Z)/22:1(9Z)); CL(15:0/15:0/20:1(13Z)/22:0); CL(15:0/15:0/20:1(13Z)/22:1(11Z)); CL(15:0/15:0/20:1(13Z)/22:1(9Z)); CL(15:0/15:1(11Z)/15:0/15:1(11Z)); CL(15:0/15:1(11Z)/15:0/15:1(9Z)); CL(15:0/15:1(11Z)/15:1(11Z)/15:1(11Z)); CL(15:0/15:1(11Z)/15:1(11Z)/15:1(9Z)); CL(15:0/15:1(11Z)/15:1(11Z)/23:1(11Z)); CL(15:0/15:1(11Z)/15:1(11Z)/23:1(9Z)); CL(15:0/15:1(11Z)/15:1(11Z)/25:0); CL(15:0/15:1(11Z)/15:1(11Z)/25:1(11Z)); CL(15:0/15:1(11Z)/15:1(11Z)/25:1(9Z)); CL(15:0/15:1(11Z)/15:1(11Z)/27:0); CL(15:0/15:1(11Z)/15:1(11Z)/27:1(11Z)); CL(15:0/15:1(11Z)/15:1(11Z)/27:1(9Z)); CL(15:0/15:1(11Z)/15:1(9Z)/15:1(11Z)); CL(15:0/15:1(11Z)/15:1(9Z)/15:1(9Z)); CL(15:0/15:1(11Z)/15:1(9Z)/23:1(11Z)); CL(15:0/15:1(11Z)/15:1(9Z)/23:1(9Z)); CL(15:0/15:1(11Z)/15:1(9Z)/25:0); CL(15:0/15:1(11Z)/15:1(9Z)/25:1(11Z)); CL(15:0/15:1(11Z)/15:1(9Z)/25:1(9Z)); CL(15:0/15:1(11Z)/15:1(9Z)/27:0); CL(15:0/15:1(11Z)/15:1(9Z)/27:1(11Z)); CL(15:0/15:1(11Z)/15:1(9Z)/27:1(9Z)); CL(15:0/15:1(11Z)/16:0/16:0); CL(15:0/15:1(11Z)/16:0/16:1(11Z)); CL(15:0/15:1(11Z)/16:0/16:1(9Z)); CL(15:0/15:1(11Z)/16:0/18:0); CL(15:0/15:1(11Z)/16:0/18:1(11Z)); CL(15:0/15:1(11Z)/16:0/18:1(9Z)); CL(15:0/15:1(11Z)/16:0/20:0); CL(15:0/15:1(11Z)/16:0/20:1(11Z)); CL(15:0/15:1(11Z)/16:0/20:1(13Z)); CL(15:0/15:1(11Z)/16:0/22:0); CL(15:0/15:1(11Z)/16:0/22:1(11Z)); CL(15:0/15:1(11Z)/16:0/22:1(9Z)); CL(15:0/15:1(11Z)/16:0/24:0); CL(15:0/15:1(11Z)/16:0/24:1(11Z)); CL(15:0/15:1(11Z)/16:0/24:1(9Z)); CL(15:0/15:1(11Z)/16:0/26:0); CL(15:0/15:1(11Z)/16:0/26:1(11Z)); CL(15:0/15:1(11Z)/16:0/26:1(9Z)); CL(15:0/15:1(11Z)/16:1(11Z)/16:1(11Z)); CL(15:0/15:1(11Z)/16:1(11Z)/16:1(9Z)); CL(15:0/15:1(11Z)/16:1(11Z)/18:0); CL(15:0/15:1(11Z)/16:1(11Z)/18:1(11Z)); CL(15:0/15:1(11Z)/16:1(11Z)/18:1(9Z)); CL(15:0/15:1(11Z)/16:1(11Z)/20:0); CL(15:0/15:1(11Z)/16:1(11Z)/20:1(11Z)); CL(15:0/15:1(11Z)/16:1(11Z)/20:1(13Z)); CL(15:0/15:1(11Z)/16:1(11Z)/22:0); CL(15:0/15:1(11Z)/16:1(11Z)/22:1(11Z)); CL(15:0/15:1(11Z)/16:1(11Z)/22:1(9Z)); CL(15:0/15:1(11Z)/16:1(11Z)/24:0); CL(15:0/15:1(11Z)/16:1(11Z)/24:1(11Z)); CL(15:0/15:1(11Z)/16:1(11Z)/24:1(9Z)); CL(15:0/15:1(11Z)/16:1(11Z)/26:0); CL(15:0/15:1(11Z)/16:1(11Z)/26:1(11Z)); CL(15:0/15:1(11Z)/16:1(11Z)/26:1(9Z)); CL(15:0/15:1(11Z)/16:1(9Z)/16:1(11Z)); CL(15:0/15:1(11Z)/16:1(9Z)/16:1(9Z)); CL(15:0/15:1(11Z)/16:1(9Z)/18:0); CL(15:0/15:1(11Z)/16:1(9Z)/18:1(11Z)); CL(15:0/15:1(11Z)/16:1(9Z)/18:1(9Z)); CL(15:0/15:1(11Z)/16:1(9Z)/20:0); CL(15:0/15:1(11Z)/16:1(9Z)/20:1(11Z)); CL(15:0/15:1(11Z)/16:1(9Z)/20:1(13Z)); CL(15:0/15:1(11Z)/16:1(9Z)/22:0); CL(15:0/15:1(11Z)/16:1(9Z)/22:1(11Z)); CL(15:0/15:1(11Z)/16:1(9Z)/22:1(9Z)); CL(15:0/15:1(11Z)/16:1(9Z)/24:0); CL(15:0/15:1(11Z)/16:1(9Z)/24:1(11Z)); CL(15:0/15:1(11Z)/16:1(9Z)/24:1(9Z))